Relations of Homo sapiens SNORD45C in Comparative Toxicogenomics Database, through Pathway Commons

SNORD45C is affected by (-)-epigallocatechin 3-gallate [PMID 22079256]; nickel sulfate [PMID 22714537]; potassium chromate [PMID 22079256]; valproic acid [PMID 29154799]; versicolorin A [PMID 32106047].